Relations of Homo sapiens FAM174B in Comparative Toxicogenomics Database, through Pathway Commons
This database curates links between chemicals and genes. Its gene-to-gene pairs are inferred by rule, often only because both genes are linked to the same chemical, so the cited papers may not show a direct effect.

FAM174B has its expression controlled by NOG [PMID 27188386].
FAM174B is affected by 17beta-hydroxy-5alpha-androstan-3-one [PMID 29581250]; 2-palmitoylglycerol [PMID 37199045]; N(alpha)-methyl-L-tryptophan [PMID 31054353]; aflatoxin B1 [PMID 27153756]; belinostat [PMID 27188386]; benzo[a]pyrene [PMID 27901495]; cadmium atom [PMID 35301059]; coumestrol [PMID 19167446]; cyclosporin A [PMID 27989131]; dorsomorphin [PMID 27188386]; doxorubicin [PMID 29803840]; iron dichloride [PMID 35984750]; menadione [PMID 20044591]; methylmercury chloride [PMID 28001369]; silicon dioxide [PMID 25895662]; sodium arsenite [PMID 22714537, 37682722]; thapsigargin [PMID 29453283]; trichostatin A [PMID 24935251]; tunicamycin [PMID 22378314, 29453283]; valproic acid [PMID 24383497, 25979313, 26272509, 27188386].